MNXR133362: reaction in the MetaNetX namespace

Reaction: Protein N6-acetyl-L-lysine + 2'-deoxy-2'-fluoro-NAD = nicotinamide + 2''-O-acetyl-ADP-D-ribose + tripeptide
Not balanced or not checked.
Compounds:
- Protein N6-acetyl-L-lysine (MNXM149170; keggC:C20743), C9H15N3O3*2, charge 0, SMILES [*]NC(=O)[C@H](CCCCNC(C)=O)NC([*])=O
- 2'-deoxy-2'-fluoro-NAD (MNXM165571; sabiorkM:22715)
- nicotinamide (MNXM216; chebi:17154), C6H6N2O, charge 0, SMILES NC(=O)C1=CC=CN=C1
- 2''-O-acetyl-ADP-D-ribose (MNXM732228; chebi:83767), C17H23N5O15P2, charge -2, SMILES CC(=O)O[C@H]1C(O)O[C@H](COP(=O)([O-])OP(=O)([O-])OC[C@H]2O[C@@H](N3C=NC4=C(N)N=CN=C43)[C@H](O)[C@@H]2O)[C@H]1O
- tripeptide (MNXM733318; chebi:47923), C6H8N3O4*3, charge 0, SMILES [*]C(N)C(=O)NC([*])C(=O)NC([*])C(=O)O
EC numbers: 3.5.1

The same reaction in each source database:
- SABIO-RK 7313: 2'-deoxy-2'-fluoro-NAD+ + Acetyl-protein = Nicotinamide + Protein + o-Acetyl-ADP-ribose
